Text mining of the figure suggests these Homo sapiens genes: LIF, IL2RA, IL20RA, IL15RA, IL5RA, HDC, DDO, CAD, DPYS

Caption: The simplified models of Alanine, aspartate and glutamate metabolism, Pyrimidine metabolism, PPAR signaling pathway, JAK‐STAT signaling pathway and Histidine metabolism.
Paper: Identification of differentially expressed genes in diabetic kidney disease by RNA‐Seq analysis of venous blood platelets. Bao Long Zhang, et al. FEBS Open Bio. 2021 Aug;11(8):2095-2109. PMC8329951, F6
Pathway figure: Identification of differentially expressed genes in diabetic kidney disease by RNA‐Seq analysis of venous blood platelets
